Organism: Homo sapiens
Source: CollecTRI
Content: signed transcription factor to target gene interactions collected from curated and text-mined resources

Activated targets (56):
- TLR9 (toll like receptor 9): ExTRI, NTNU curated, TRRUST; PMID 15294971
- SOD1 (superoxide dismutase 1): ExTRI, NTNU curated; PMID 10191264
- PYGO2 (pygopus family PHD finger 2): ExTRI, NTNU curated (sign from the factor's usual mode); PMID 18314487
- CDKN1A (cyclin dependent kinase inhibitor 1A): ExTRI, NTNU curated; PMID 21642427
- PRL (prolactin): ExTRI, NTNU curated; PMID 11340077, 24075908, 7499246, 8798730
- FUT1 (fucosyltransferase 1 (H blood group)): ExTRI, NTNU curated (sign from the factor's usual mode); PMID 23533340
- TBP (TATA-box binding protein): ExTRI, NTNU curated (sign from the factor's usual mode); PMID 17074809, 17499043, 23454483
- BAX (BCL2 associated X, apoptosis regulator): ExTRI, NTNU curated (sign from the factor's usual mode); PMID 21642427
- ADAMTS13 (ADAM metallopeptidase with thrombospondin type 1 motif 13): NTNU curated; PMID 22433566
- CCN5 (cellular communication network factor 5): TRRUST (sign from the factor's usual mode); PMID 16740701
- SKP2 (S-phase kinase associated protein 2): TRRUST (sign from the factor's usual mode); PMID 16969077
- RUNX2 (RUNX family transcription factor 2): ExTRI, NTNU curated, TFactS; PMID 19017640
- AGTR1 (angiotensin II receptor type 1): ExTRI, NTNU curated; PMID 24244341
- SRF (serum response factor): ExTRI, NTNU curated, TRRUST (sign from the factor's usual mode); PMID 15531578
- DAP3 (death associated protein 3): ExTRI, NTNU curated, TRRUST (sign from the factor's usual mode); PMID 19536094
- MMP9 (matrix metallopeptidase 9): ExTRI, NTNU curated; PMID 18240315, 19554388
- LRP5 (LDL receptor related protein 5): ExTRI, NTNU curated (sign from the factor's usual mode); PMID 18073493
- TNF (tumor necrosis factor): CytReg, ExTRI, NTNU curated; PMID 10913190, 11520792
- ZC3H12A (zinc finger CCCH-type containing 12A): ExTRI, NTNU curated, Pavlidis2021; PMID 20137095
- KATNB1 (katanin regulatory subunit B1): ExTRI, NTNU curated; PMID 23894477
- ZFP36 (ZFP36 zinc finger CCCH-type): ExTRI, NTNU curated, TRRUST; PMID 22433566
- FOS (Fos proto-oncogene, AP-1 transcription factor subunit): ExTRI, NTNU curated, TRRUST; PMID 11313879, 11557580, 11846562, 11850800, 12054430, 12231642, 15607527, 15746191, 16337472, 18374651, 18434015, 18557893 and 17 more
- PDGFB (platelet derived growth factor subunit B): TRRUST (sign from the factor's usual mode); PMID 9690620
- DDIT4 (DNA damage inducible transcript 4): ExTRI, NTNU curated; PMID 15751966, 16008523
- MECOM (MDS1 and EVI1 complex locus): NTNU curated, TRRUST; PMID 22689058
- DPP3 (dipeptidyl peptidase 3): ExTRI, NTNU curated; PMID 20236318
- TMEM131L (transmembrane 131 like): ExTRI, NTNU curated; PMID 23117818
- NR4A1 (nuclear receptor subfamily 4 group A member 1): GOA; PMID 31146003
- NR1I3 (nuclear receptor subfamily 1 group I member 3): NTNU curated; PMID 19302787
- EGR1 (early growth response 1): DoRothEA-A, ExTRI, HTRI, NTNU curated; PMID 10194767, 10329706, 11739517, 12374773, 15449318, 16840354, 17967787, 18434015, 18814180, 19417216, 21257751, 21791614 and 2 more
- SLC2A1 (solute carrier family 2 member 1): ExTRI, NTNU curated; PMID 21846717
- PSEN1 (presenilin 1): ExTRI, GOA, NTNU curated, TRRUST (sign from the factor's usual mode); PMID 12750007, 12928043
- MUC4 (mucin 4, cell surface associated): ExTRI, NTNU curated, SIGNOR, TRRUST; PMID 19757157
- PTGS2 (prostaglandin-endoperoxide synthase 2): ExTRI, NTNU curated; PMID 17505916, 23818898
- EIF2AK1 (eukaryotic translation initiation factor 2 alpha kinase 1): NTNU curated, TRRUST; PMID 19133234
- CCT8 (chaperonin containing TCP1 subunit 8): ExTRI, NTNU curated (sign from the factor's usual mode); PMID 12788937
- PER2 (period circadian regulator 2): ExTRI, NTNU curated; PMID 23816566
- SST (somatostatin): ExTRI, NTNU curated (sign from the factor's usual mode); PMID 7499246
- PRKCA (protein kinase C alpha): DoRothEA-A, ExTRI, NTNU curated, SIGNOR; PMID 16297876, 26010542
- FZD8 (frizzled class receptor 8): ExTRI, NTNU curated (sign from the factor's usual mode); PMID 15809770
- EZH2 (enhancer of zeste 2 polycomb repressive complex 2 subunit): TRRUST; PMID 22222375
- MCL1 (MCL1 apoptosis regulator, BCL2 family member): DoRothEA-A, ExTRI, HTRI, NTNU curated, Pavlidis2021, TRRUST; PMID 15542842, 21258408, 21362474, 23158473, 9880563
- FOSL1 (FOS like 1, AP-1 transcription factor subunit): ExTRI, NTNU curated, TRRUST; PMID 15806162, 17082637
- SMN2 (survival of motor neuron 2, centromeric): ExTRI, NTNU curated (sign from the factor's usual mode); PMID 21362474
- HMOX1 (heme oxygenase 1): ExTRI, NTNU curated; PMID 20348279
- NR1H2 (nuclear receptor subfamily 1 group H member 2): ExTRI, NTNU curated (sign from the factor's usual mode); PMID 17626048
- ERBB2 (erb-b2 receptor tyrosine kinase 2): TRRUST (sign from the factor's usual mode); PMID 7914192
- TNFRSF10B (TNF receptor superfamily member 10b): NTNU curated, TRRUST; PMID 21044953, 22065586
- BRF1 (BRF1 general transcription factor IIIB subunit): ExTRI, NTNU curated; PMID 19620725
- PRKCI (protein kinase C iota): NTNU curated (sign from the factor's usual mode); PMID 14670960
- SERPINE1 (serpin family E member 1): ExTRI, NTNU curated; PMID 20727996
- MRTFA (myocardin related transcription factor A): ExTRI (sign from the factor's usual mode); PMID 15292266
- PTPRZ1 (protein tyrosine phosphatase receptor type Z1): DoRothEA-A, HTRI, TRRUST (sign from the factor's usual mode); PMID 20224786
- TH (tyrosine hydroxylase): GEREDB; PMID 16515541
- FUT4 (fucosyltransferase 4): TRRUST (sign from the factor's usual mode); PMID 11006292
- CITED2 (Cbp/p300 interacting transactivator with ED-rich tail 2): TRRUST (sign from the factor's usual mode); PMID 16740701

Repressed targets (5):
- APOA1 (apolipoprotein A1): NTNU curated; PMID 22267484
- MYLK (myosin light chain kinase): ExTRI, NTNU curated; PMID 16260603
- MYOCD (myocardin): ExTRI, NTNU curated; PMID 16260603
- SPAST (spastin): ExTRI, NTNU curated; PMID 21395583
- TAGLN (transgelin): ExTRI, NTNU curated; PMID 16260603, 20802137, 22811558

Transcription factor: ELK1 (ETS transcription factor ELK1)
